Transforming Growth Factor Beta Signaling in Dendritic Cells Is Required for Immunotolerance to Sperm in the Epididymis.
Transforming Growth Factor Beta Signaling in Dendritic Cells Is Required for Immunotolerance to Sperm in the Epididymis. Fernando Pierucci-Alves, et al. Front Immunol. 2018;9:1882. PMC6105693, F8

Ingenuity Pathway Analysis network representation of two prominently overrepresented pathways in the epididymis of the Tgfbr2ΔDC mice with high relevance to the model of autoimmunity: response of antigen-presenting cells (p = 4.17E−005) and immune response of leukocytes (p = 2.5E−005). The relationship and direction of change are indicated as upregulated in Cre+ (shades of red) or downregulated in Cre+ (shades of green).

Possible Homo sapiens genes, matched automatically to the figure's text: FCGR3A, HLA-DQB1, CLEC9A, IGHM, CD74, ITGAL, CCL5, ALOX15, LCP2, NCOA2, VCAM1, SPIC, TIMD4
